MNXR118515: reaction in the MetaNetX namespace

Reaction: 1-(3,4-dihydroxyphenyl)-3-(3-C-glucosyl-2,4,6-trihydroxyphenyl)propane-1,3-dione (MNXM1364791) = isoorientin (MNXM736532) + H2O (WATER)
Mass and charge balanced.
Compounds:
- 1-(3,4-dihydroxyphenyl)-3-(3-C-glucosyl-2,4,6-trihydroxyphenyl)propane-1,3-dione (MNXM1364791; metacycM:6C-Glc-2-hydroxyeriodictyol), C21H21O12, charge -1, SMILES O=C(CC(=O)C1=C(O)C=C([O-])C([C@@H]2O[C@H](CO)[C@@H](O)[C@H](O)[C@H]2O)=C1O)C1=CC=C(O)C(O)=C1
- isoorientin (MNXM736532; chebi:58333), C21H19O11, charge -1, SMILES O=C1C=C(C2=CC(O)=C(O)C=C2)OC2=CC([O-])=C([C@@H]3O[C@H](CO)[C@@H](O)[C@H](O)[C@H]3O)C(O)=C12
- H2O (WATER; mnx:WATER), H2O, charge 0, SMILES [H]O[H]
EC numbers: 4.2.1.M14

The same reaction in each source database:
- MetaCyc RXN-14081: 1-(3,4-dihydroxyphenyl)-3-(3-C-glucosyl-2,4,6-trihydroxyphenyl)propane-1,3-dione => isoorientin + H2O
